MNXR169523: N-terminal methionine N(alpha)-acetyltransferase NatC

Reaction: N-terminal L-methionyl-L-isoleucyl-[protein] (MNXM1090531) + acetyl-CoA (MNXM1104266) = N-terminal N(alpha)-acetyl-L-methionyl-L-isoleucyl-[protein] (MNXM1090532) + CoA (MNXM727276)
Not balanced or not checked.
Compounds:
- N-terminal L-methionyl-L-isoleucyl-[protein] (MNXM1090531; rheaG:12713)
- acetyl-CoA (MNXM1104266; chebi:57288), C23H34N7O17P3S, charge -4, SMILES CC(=O)SCCNC(=O)CCNC(=O)[C@H](O)C(C)(C)COP(=O)([O-])OP(=O)([O-])OC[C@H]1O[C@@H](N2C=NC3=C2N=CN=C3N)[C@H](O)[C@@H]1OP(=O)([O-])[O-]
- N-terminal N(alpha)-acetyl-L-methionyl-L-isoleucyl-[protein] (MNXM1090532; rheaG:12714)
- CoA (MNXM727276; chebi:57287), C21H32N7O16P3S, charge -4, SMILES CC(C)(COP(=O)([O-])OP(=O)([O-])OC[C@H]1O[C@@H](N2C=NC3=C2N=CN=C3N)[C@H](O)[C@@H]1OP(=O)([O-])[O-])[C@@H](O)C(=O)NCCC(=O)NCCS
EC numbers: 2.3.1.256 (N-terminal methionine N(alpha)-acetyltransferase NatC)

The same reaction in each source database:
- Rhea 50524: N-terminal L-methionyl-L-isoleucyl-[protein] + acetyl-CoA = N-terminal N(alpha)-acetyl-L-methionyl-L-isoleucyl-[protein] + CoA + H(+)
